Social behavior enabled by zgc92360 Drer
Organism: Danio rerio
Type: Gene Ontology causal activity model
Gene products: zgc:92360

Activities:
1. activity of zgc:92360 [PMID 40088134]
   is causally upstream of or within swimming behavior [PMID 40088134]

2. activity of zgc:92360 [PMID 40088134]
   is causally upstream of or within social behavior [PMID 40088134]